EHHADH (enoyl-CoA, hydratase/3-hydroxyacyl CoA dehydrogenase)
Signalling relations curated in SPIKE. Organism: Homo sapiens.

- Upstream: CREB1 activates (+) EHHADH by transcription regulation. CREB1 TF target genes [Sherman 2010, PMID 20864035]